Text mining of the figure suggests these Homo sapiens genes: AZIN2

Caption: An updated scheme of the plant folate synthesis pathway. Large arrowheads in the pABA ↔ pABA-Glc reaction indicate that the equilibrium strongly favors pABA. The bold red arrow denotes pABA-Glc import into the vacuole, presumably via a transporter. Mobilization of vacuolar pABA-Glc would require reversal of this transport step or intravacuolar hydrolysis of pABA-Glc.
Paper: Metabolism of the Folate Precursor p-Aminobenzoate in Plants. Aymerick Eudes, et al. J Biol Chem. 2008 May 30;283(22):15451-15459. PMC2397476, F6
Pathway figure: An updated scheme of the plant folate synthesis pathway
